# compound 16 [PMID: 17480064]
Type: synthetic organic

Targets:
MAPK activated protein kinase 2 [MAPKAPK2] (inhibitor, inhibition, selective; pIC50 8.1; human; PMID 17480064)
MAPK activated protein kinase 3 [MAPKAPK3] (inhibitor, inhibition; pIC50 6.7; human; PMID 17480064)
MAPK activated protein kinase 5 [MAPKAPK5] (inhibitor, inhibition; pIC50 6.1; human; PMID 17480064)